Organism: Mus musculus
Source: Phospho.ELM

Substrates and sites (3):
- Msn (moesin): T558 NMRLGRDKYKTLRQIRQGNTK; PMID 9856983, 9456324
- Ezr (ezrin): T567 NMRQGRDKYKTLRQIRQGNTK; PMID 9456324
- Irs1 (insulin receptor substrate 1): S632 RKGNGDYMPMSPKSVSAPQQI; S635 NGDYMPMSPKSVSAPQQIINP; PMID 16098829

Kinase or kinase group: ROCK2 (Rho-associated coiled-coil containing protein kinase 2)
